OLIG1 (Homo sapiens): relations recorded in Comparative Toxicogenomics Database
Gene-to-gene relations here were derived automatically, often by joining two papers through a shared chemical. They need not mean that one gene acts on the other.

OLIG1 is affected by (+)-catechin [PMID 24763279]; 2,3,7,8-tetrachlorodibenzodioxine [PMID 17101203, 32109520]; CGP 52608 [PMID 28238834]; Delta(9)-tetrahydrocannabinol [PMID 29691375]; Silver [PMID 26551752]; all-trans-retinoic acid [PMID 33167477]; benzo[a]pyrene [PMID 27901495]; butanal [PMID 26079696]; lead(0) [PMID 32458983]; methylmercury chloride [PMID 22555245]; paracetamol [PMID 22230336, 24126418]; valproic acid [PMID 23179753, 24896083, 25192806, 27188386, 29154799]; vorinostat [PMID 27188386].
OLIG1 is in a complex with RORA.